Integrated transcriptomic and metabolomic analysis reveals the regulation mechanism of early bolting and flowering in two cultivars of Angelica sinensis
Integrated transcriptomic and metabolomic analysis reveals the regulation mechanism of early bolting and flowering in two cultivars of Angelica sinensis. Chenghao Zhu, et al. Heliyon. 2024 Apr 15;10(7). PMC10990851, F10

Pathway map of the starch and sucrose metabolism

Possible Homo sapiens genes, matched automatically to the figure's text: GPI
